SB 203580
Oncorhynchus mykiss, Comparative Toxicogenomics Database, MeSH C093642

Interactions in context:
- SB 203580 inhibits the reaction [Copper results in increased activity of CASP3 protein] (PMID 16672322)
- SB 203580 inhibits the reaction [Copper results in increased activity of CASP7 protein] (PMID 16672322)
